dTDP-4-dimethylamino-4,6-dideoxy-5-C-methyl-D-allose
KEGG compound C11447

## Properties
  Formula: C19H33N3O14P2
  Exact mass: 589.1438
  Mol weight: 589.42

## Reactions
  dTDP-4-amino-4,6-dideoxy-5-C-methyl-D-allose <=> dTDP-4-dimethylamino-4,6-dideoxy-5-C-methyl-D-allose (R11465, EC 2.1.1.-)

## Pathways
  Polyketide sugar unit biosynthesis (map00523)
  Biosynthesis of enediyne antibiotics (map01059)
  Biosynthesis of secondary metabolites (map01110)

## Cross-references
  PubChem: 13619
  NIKKAJI: J2.774.472I
